One subsystem of OptFlux repository model iJK849, a genome-scale metabolic model of an organism that the file does not name: 2 reactions.

- Phosphate + f6p -> e4p + H2O + acetylp in the cytosol. fructose-6-phosphate phosphetolase, no gene assigned.
- Phosphate + xu5p -> g3p + H2O + acetylp in the cytosol. XPK2, no gene assigned.

Subsystem: phosphoketolase pathway